Drug: Silodosin (JP19/INN)
KEGG drug D01965
Also called: KMD 3213; Rapaflo (TN); Urief (TN)

Properties
- Formula: C25H32F3N3O4
- Exact mass: 495.2345
- Mol weight: 495.53

Efficacy
- Antidysuria, alpha1-Adrenergic receptor antagonist

Targets
- ADRA1A

Pathways of the targets
- cGMP-PKG signaling pathway (hsa04022)
- Neuroactive ligand-receptor interaction (hsa04080)
- Vascular smooth muscle contraction (hsa04270)

Metabolism
- Enzyme: CYP3A4, UGT

Class
- Cardiovascular agent
- DG01466  Adrenergic receptor antagonist
- DG01465  alpha-Adrenergic receptor antagonist
- DG01457  alpha1-Adrenergic receptor antagonist
- Metabolizing enzyme substrate
- DG01633  CYP3A/CYP3A4 substrate
- DG02913  CYP3A4 substrate
- DG02924  UGT substrate

Classification
- Anatomical Therapeutic Chemical (ATC) classification > G GENITO URINARY SYSTEM AND SEX HORMONES > G04 UROLOGICALS > G04C DRUGS USED IN BENIGN PROSTATIC HYPERTROPHY > G04CA Alpha-adrenoreceptor antagonists > G04CA04 Silodosin
- USP drug classification > Genitourinary Agents > Benign Prostatic Hypertrophy Agents > Silodosin
- Therapeutic category of drugs in Japan > 2  Agents affecting individual organs > 25  Urogenital and anal organ agents > 259  Miscellaneous > 2590  Miscellaneous
- Drug groups > Cardiovascular agent > DG01466  Adrenergic receptor antagonist > DG01465  alpha-Adrenergic receptor antagonist > DG01457  alpha1-Adrenergic receptor antagonist
- Drug groups > Metabolizing enzyme substrate > DG01633  CYP3A/CYP3A4 substrate > DG02913  CYP3A4 substrate
- Drug groups > Metabolizing enzyme substrate > DG02924  UGT substrate
- Target-based classification of drugs > G Protein-coupled receptors > Rhodopsin family > Adrenaline > ADRA1A
- Drugs listed in the Japanese Pharmacopoeia > Chemicals
- New drug approvals in the USA [br08319.html] > New molecular entities and new therapeutic biological products
- New drug approvals in Europe [br08329.html] > European public assessment reports (EPAR) authorised medicine
- New drug approvals in Japan [br08318.html] > Drugs with new active ingredients
- New drug approvals in the USA, Europe and Japan [br08328.html] > Approval dates by FDA, EMA and PMDA
- Drug metabolizing enzymes and transporters [br08309.html] > Drug metabolizing enzymes

Comment
- Therapeutic category: 2590
- ATC code: G04CA04
- Product: D01965<JP/US>

Cross-references
- CAS: 160970-54-7
- PubChem: 7849027
- LigandBox: D01965
